Receptor: HTR7
Organism: Homo sapiens
Protein name: 5-hydroxytryptamine receptor 7

Ligands in cell-cell communication lists:
- TPH1 (Tryptophan 5-hydroxylase 1): listed by CellTalkDB, HPMR (via LIANA), LIANA consensus, LRdb, NicheNet v1, NicheNet v2, OmniPath ligrecextra, iTALK; stimulation; PMID 32196115, 10953292
- DDC (Aromatic-L-amino-acid decarboxylase): listed by OmniPath ligrecextra, Pavlicev 2017
- Serotonin: listed by MEBOCOST, MetaLinksDB; metabolite receptor; metabolite activation; metabolite binding; score 999
- (-)-Morphine: listed by MetaLinksDB; metabolite binding; score 619
- 2-Arachidonyl Glycerol ether: listed by MetaLinksDB; metabolite binding; score 205
- 5-HT (made or released through TPH1+SLC18A1): listed by CellPhoneDB v5; Signaling by Serotonin; ligand-receptor
- 5-HT (made or released through TPH1+SLC18A2): listed by CellPhoneDB v5; Signaling by Serotonin; ligand-receptor
- 5-HT (made or released through TPH1+SLC6A4): listed by CellPhoneDB v5; Signaling by Serotonin; ligand-receptor
- 5-HT (made or released through TPH2+SLC18A1): listed by CellPhoneDB v5; Signaling by Serotonin; ligand-receptor
- 5-HT (made or released through TPH2+SLC18A2): listed by CellPhoneDB v5; Signaling by Serotonin; ligand-receptor
- 5-HT (made or released through TPH2+SLC6A4): listed by CellPhoneDB v5; Signaling by Serotonin; ligand-receptor
- 5-HT-DOPA (made or released through DDC): listed by CellChatDB v2; SerotoninDopamin signalling; non-protein signaling
- 5HT (made or released through TPH1+TPH2+DDC+SLC18A1+SLC18A2): listed by NeuronChatDB; Neurotransmitter
- ADCYAP1 (Pituitary adenylate cyclase-activating polypeptide): listed by NicheNet v1; predicted
- ADM (Pro-adrenomedullin): listed by NicheNet v1; predicted
- ADM2 (Protein ADM2): listed by NicheNet v1; predicted
- AVP (Vasopressin-neurophysin 2-copeptin): listed by NicheNet v1; predicted
- Acetaldehyde: listed by MetaLinksDB; metabolite binding; score 397
- Adenosine: listed by MetaLinksDB; metabolite binding; score 944
- Alfentanil: listed by MetaLinksDB; metabolite binding; score 273
- Amitriptyline: listed by MetaLinksDB; metabolite binding; score 924; metabolite inhibition
- Amoxapine: listed by MetaLinksDB; metabolite binding; score 946; metabolite inhibition
- Amphetamine: listed by MetaLinksDB; metabolite binding; score 917; metabolite inhibition
- Anandamide: listed by MetaLinksDB; metabolite binding; score 211
- CALCA (Calcitonin gene-related peptide 1): listed by NicheNet v1; predicted
- CALCB (Calcitonin gene-related peptide 2): listed by NicheNet v1; predicted
- CGA (Glycoprotein hormones alpha chain): listed by NicheNet v1; predicted
- CRH (Corticotropin-releasing hormone): listed by NicheNet v1; predicted
- Carvedilol: listed by MetaLinksDB; metabolite binding; score 274
- Chlorpromazine: listed by MetaLinksDB; metabolite binding; score 972
- Ciprofloxacin: listed by MetaLinksDB; metabolite binding; score 282
- Clenbuterol: listed by MetaLinksDB; metabolite binding; score 276
- Cocaine: listed by MetaLinksDB; metabolite inhibition; score 900
- Cyclic AMP: listed by MetaLinksDB; metabolite inhibition; score 827; metabolite activation
- Cyclohexylamine: listed by MetaLinksDB; metabolite binding; score 307
- D-Mannose: listed by MetaLinksDB; metabolite binding; score 322
- Desipramine: listed by MetaLinksDB; metabolite binding; score 917; metabolite inhibition
- Dopamine: listed by MetaLinksDB; metabolite activation; metabolite binding; score 976
- FSHB (Follitropin subunit beta): listed by NicheNet v1; predicted
- GCG (Pro-glucagon): listed by NicheNet v1; predicted
- GHRH (Somatoliberin): listed by NicheNet v1; predicted
- GIP (Gastric inhibitory polypeptide): listed by NicheNet v1; predicted
- Glycine: listed by MetaLinksDB; metabolite binding; score 388
- Histamine: listed by MetaLinksDB; metabolite binding; score 993; metabolite inhibition; metabolite activation
- IAPP (Islet amyloid polypeptide): listed by NicheNet v1; predicted
- INSL3 (Insulin-like 3): listed by NicheNet v1; predicted
- LHB (Lutropin subunit beta): listed by NicheNet v1; predicted
- Maprotiline: listed by MetaLinksDB; metabolite binding; score 862; metabolite inhibition
- NPS (Neuropeptide S): listed by NicheNet v1; predicted
- Norepinephrine: listed by MetaLinksDB; metabolite binding; score 972
- Nortriptyline: listed by MetaLinksDB; metabolite binding; score 397
- Oleamide: listed by MetaLinksDB; metabolite inhibition
- Oxymetazoline: listed by MetaLinksDB; metabolite binding; score 351
- PA(16:0/16:0): listed by MetaLinksDB; metabolite binding; score 322
- PE(16:0/16:0): listed by MetaLinksDB; metabolite binding; score 322
- POMC (Pro-opiomelanocortin): listed by NicheNet v1; predicted
- PTH (Parathyroid hormone): listed by NicheNet v1; predicted
- PTH2 (Tuberoinfundibular peptide of 39 residues): listed by NicheNet v1; predicted
- PTHLH (Parathyroid hormone-related protein): listed by NicheNet v1; predicted
- Palmitic acid: listed by MetaLinksDB; metabolite binding; score 467; metabolite activation
- Polyoxyethylene 40 monostearate: listed by MetaLinksDB; metabolite binding; score 287
- Prazosin: listed by MetaLinksDB; metabolite binding; score 589
- Prostaglandin E1: listed by MetaLinksDB; metabolite binding; score 407
- Prostaglandin E2: listed by MetaLinksDB; metabolite binding; score 939
- RLN1 (Prorelaxin H1): listed by NicheNet v1; predicted
- RLN2 (Prorelaxin H2): listed by NicheNet v1; predicted
- RLN3 (Relaxin-3): listed by NicheNet v1; predicted
- Retinal: listed by MetaLinksDB; metabolite binding; score 322
- SCT (Secretin): listed by NicheNet v1; predicted
- SLC18A1+TPH1: listed by OmniPath ligrecextra; PMID 23328530
- SLC18A1+TPH2: listed by OmniPath ligrecextra; PMID 23328530
- SLC18A2+TPH1: listed by OmniPath ligrecextra; PMID 23328530
- SLC18A2+TPH2: listed by OmniPath ligrecextra; PMID 23328530
- SLC6A4+TPH1: listed by OmniPath ligrecextra; PMID 23328530
- SLC6A4+TPH2: listed by OmniPath ligrecextra; PMID 23328530
- SerotoninDopamin (made or released through DDC): listed by CellPhoneDB v5; Signaling by Serotonin/Dopamine; ligand-receptor
- TPH1+SLC18A1: listed by CellChatDB v2; 5-HT signalling; non-protein signaling; PMID 23328530
- TPH1+SLC18A2: listed by CellChatDB v2; 5-HT signalling; non-protein signaling; PMID 23328530
- TPH1+SLC6A4: listed by CellChatDB v2; 5-HT signalling; non-protein signaling; PMID 23328530
- TPH2+SLC18A1: listed by CellChatDB v2; 5-HT signalling; non-protein signaling; PMID 23328530
- TPH2+SLC18A2: listed by CellChatDB v2; 5-HT signalling; non-protein signaling; PMID 23328530
- TPH2+SLC6A4: listed by CellChatDB v2; 5-HT signalling; non-protein signaling; PMID 23328530
- TSHB (Thyrotropin subunit beta): listed by NicheNet v1; predicted
- Tamsulosin: listed by MetaLinksDB; metabolite binding; score 536
- Thioproperazine: listed by MetaLinksDB; metabolite binding; score 275
- Thymidine: listed by MetaLinksDB; metabolite binding; score 205
- Trazodone: listed by MetaLinksDB; metabolite binding; score 414
- Trehalose: listed by MetaLinksDB; metabolite binding; score 322
- VIP (VIP peptides): listed by NicheNet v1; predicted
- Valsartan: listed by MetaLinksDB; metabolite binding; score 417; metabolite activation
- beta-Ionone: listed by MetaLinksDB; metabolite binding; score 322